ditrans,tricis-Hexaprenyl diphosphate (cpd17564) in ModelSEED biochemistry

formula C30H50O7P2, charge -2; SMILES CC(C)=CCC/C(C)=C/CC/C(C)=C/CC/C(C)=C\CC/C(C)=C\CC/C(C)=C\COP(=O)([O-])OP(=O)([O-])O; InChIKey NGFSMHKFTZROKJ-SLKMIFNPSA-L

Synonyms: di-trans,poly-cis-hexaprenyl diphosphate; di-trans,poly-cis-Hexaprenyl diphosphate; hexaprenyl diphosphate; hexaprenyl pyrophosphate; hexaprenyl-PP

KEGG C17434; MetaCyc CPD-9456

Formed in:
- Isopentenyldiphosphate + ditrans,dicis-Pentaprenyl diphosphate => PPi + ditrans,tricis-Hexaprenyl diphosphate (rxn14333, EC 2.5.1.-, 2.5.1.31)
Consumed in:
- Isopentenyldiphosphate + ditrans,tricis-Hexaprenyl diphosphate => PPi + ditrans,tetracis-Heptaprenyl diphosphate (rxn14334, EC 2.5.1.-, 2.5.1.31)